# Riliprubart (USAN/INN)
KEGG drug D12895

[Properties]
  Formula: C6464H9942N1694O2058S38
  Exact mass: 145441.4768
  Mol weight: 145530.75
  Type: Peptide Monoclonal antibody
  Sequence: (Heavy chain) QVQLVQSGAE VKKPGASVKL SCTASGFNIK DDYIHWVKQA PGQGLEWIGR IDPADGHTKY APKFQVKVTI TADTSTSTAY LELSSLRSED TAVYYCARYG YGREVFDYWG QGTTVTVSSA STKGPSVFPL APCSRSTSES TAALGCLVKD YFPEPVTVSW NSGALTSGVH TFPAVLQSSG LYSLSSVVTV PSSSLGTKTY TCNVDHKPSN TKVDKRVESK YGPPCPPCPA PEFEGGPSVF LFPPKPKDTL MISRTPEVTC VVVDVSQEDP EVQFNWYVDG VEVHNAKTKP REEQFNSTYR VVSVLTVLHQ DWLNGKEYKC KVSNKGLPSS IEKTISKAKG QPREPQVYTL PPSQEEMTKN QVSLTCLVKG FYPSDIAVEW ESNGQPENNY KTTPPVLDSD GSFFLYSRLT VDKSRWQEGN VFSCSVLHEA LHSHYTQKSL SLSLGK (Light chain) DIVLTQSPDS LAVSLGERAT ISCKASQSVD YDGDSYMNWY QQKPGQPPKI LIYDASNLES GIPARFSGSG SGTDFTLTIS SLEPEDFAIY YCQQSNEDPW TFGGGTKVEI KRTVAAPSVF IFPPSDEQLK SGTASVVCLL NNFYPREAKV QWKVDNALQS GNSQESVTEQ DSKDSTYSLS STLTLSKADY EKHKVYACEV THQGLSSPVT KSFNRGEC (Disulfide bridge: H22-H96, H133-L218, H146-H202, H225-H'225, H228-H'228, H260-H320, H366-H424, H'22-H'96, H'133-L'218, H'146-H'202, H'260-H'320, H'366-H'424, L23-L92, L138-L198, L'23-L'92, L'138-L'198)

[Efficacy]
  Immunosuppressant

[Targets]
  C1S

[Pathways of the targets]
  Complement and coagulation cascades (hsa04610)

[Classification]
  Target-based classification of drugs > Peptidases and inhibitors > Serine peptidases > Chymotrypsin family > C1S

[Comment]
  Treatment of immune complement diseases

[Cross-references]
  CAS: 2756228-76-7
  PubChem: 497621308
